Pathway figure: Lipogenesis in luminal and basal-like breast cancer cells
Paper: Expanding Roles of De Novo Lipogenesis in Breast Cancer. Pasquale Simeone, et al. Int J Environ Res Public Health. 2021 Apr;18(7):3575. PMC8036647, F2

Caption: Lipogenesis in luminal and basal-like breast cancer cells. In luminal breast cancer cells, glucose-derived acetyl-CoA is the main source of citrate for the cytosolic synthesis of lipids. In basal-like, pyruvate is mainly converted into lactate in the cytosol, and other substrates such as glutamine and acetate are used to support cell lipid synthesis. Additionally, basal-like breast cancer cells increase free fatty acid entry in the cell to fulfill the β-oxidation pathway. Solid arrows signify the main reaction processes and dotted arrows signify processes with a minor relevance. Abbreviations: FFA, free (non-esterified) fatty acid; OAA, oxaloacetate; αKG, α-ketoglutarate; TCA, tricarboxylic acid cycle.
